MNXR116105: omega-amidodicarboxylate amidohydrolase

Reaction: a monoamide of a dicarboxylate + H2O = NH4(+) + alpha,omega-dicarboxylic acid
Not balanced or not checked.
EC numbers: 3.5.1.3 (omega-amidase)

The same reaction in each source database:
- MetaCyc OMEGA-AMIDASE-RXN: a monoamide of a dicarboxylate + H2O => a dicarboxylate + ammonium
- ModelSEED rxn20492 (omega-amidodicarboxylate amidohydrolase; OMEGA-AMIDASE-RXN.c; alpha-keto acid-omega-amidase; omega-amidase): H2O + DICARBOXYLIC-ACID-MONOAMIDES = NH3 + dicarboxylate
- ModelSEED rxn41526: H2O + DICARBOXYLIC-ACID-MONOAMIDES = NH4+ + dicarboxylate
